PrpR regulon
Pseudomonas mendocina ymp, RegPrecise 3

Biological process: Methylcitrate utilization
Effector: 2-methylcitrate
Regulator family: GntR/Others
Regulator locus tag: Pmen_2079
Regulog: PrpR - Pseudomonadaceae
Regulator type: Transcription factor
Regulation mode: repressor
Size: 5 genes in 1 operons
Method: comparative genomics reconstruction; positions are relative to the first gene's start codon

Regulated operons:
- prpR-prpB-prpC-acnD-prpF. Sites: ATTGTCGACAAT at -87 (score 5.8); GGTGTCGACAAT at -13 (score 4.8). Genes: prpR (Pmen_2079): Propionate catabolism transcriptional regulator, GntR family; prpB (Pmen_2080): Methylisocitrate lyase (EC 4.1.3.30); prpC (Pmen_2081): 2-methylcitrate synthase (EC 2.3.3.5); acnD (Pmen_2082): Aconitate hydratase, predicted 2-methylcitrate dehydratase FeS dependent (EC 4.2.1.79); prpF (Pmen_2083): Aconitase accessory protein PrpF.
